sodium arsenate (cpd30676) in ModelSEED biochemistry

Formed in:
- sodium arsenate [inside] <=> sodium arsenate [outside] (rxn39206)